Pathway: LPS lipid A biosynthesis
Organism: Leptothrix cholodnii (strain ATCC 51168 / LMG 8142 / SP-6) (Leptothrix discophora (strain SP-6))

Class: Bacterial outer membrane biogenesis

Member: UDP-3-O-acylglucosamine N-acyltransferase, gene lpxD (Lcho_2840), UniProt B1XXI5, EC 2.3.1.191
  a UDP-3-O-[(3R)-3-hydroxyacyl]-alpha-D-glucosamine + a (3R)-hydroxyacyl-[ACP] = a UDP-2-N,3-O-bis[(3R)-3-hydroxyacyl]-alpha-D-glucosamine + holo-[ACP] + H(+) [RHEA:53836]
  Function: Catalyzes the N-acylation of UDP-3-O-acylglucosamine using 3-hydroxyacyl-ACP as the acyl donor. Is involved in the biosynthesis of lipid A, a phosphorylated glycolipid that anchors the lipopolysaccharide to the outer membrane of the cell.
  Evidence for the pathway: by sequence model
